The SIAH1 E3 ubiquitin-protein ligase (SIAH1) Family (TC 8.A.133)

Transporter Classification Database family. Class 8: Accessory Factors Involved in Transport; subclass 8.A: Auxiliary transport proteins.

The SIAH1 E3 ubiquitin-protein ligase (SIAH1) Family E3 ubiquitin-protein ligase, Siah1, mediates ubiquitination and subsequent proteasomal degradation of many target proteins (Hu and Fearon 1999). E3 ubiquitin ligases accept ubiquitin from an E2 ubiquitin-conjugating enzyme in the form of a thioester and then directly transfers the ubiquitin to targeted substrates (Germani et al. 2003). It interacts with the intracellular region of polycystin-1 and affects its stability via the ubiquitin-proteasome pathway (Kim et al. 2004). It has some overlapping function with SIAH2 (Pérez et al. 2012; Malz et al. 2012). It also stabilizes or destabilizes various protein targets (Liu et al. 2012). A review focuses on potential multiprotein complexes involving calcium-insensitive S100A10, annexin A2 and several other proteins including AHNAK, dysferlin, NS3, TASK-1 and TRPV5/6 (Rezvanpour and Shaw 2009). The E3 ligase TRIM7 suppresses the tumorigenesis of gastric cancer by targeting the SLC7A11 cystine/glutamate amino acid transporter (TC# 2.A.3.8.18) (Chen et al. 2024).